ComB6 competence protein
KEGG ortholog K12052
Symbol: comB6

## Functional classification
- KEGG Orthology (KO) > Brite Hierarchies > Protein families: signaling and cellular processes > Secretion system
- Secretion system > Type IV secretion system > DNA uptake competence system protein

## Cross-references
- COG: COG3846
- TC: 3.A.7.8.1

## References
- Karnholz A et al. Functional and topological characterization of novel components of the comB DNA transformation competence system in Helicobacter pylori. J Bacteriol 188:882-93 (2006) doi:10.1128/JB.188.3.882-893.2006
- Hofreuter D et al. Natural transformation competence in Helicobacter pylori is mediated by the basic components of a type IV secretion system. Mol Microbiol 41:379-91 (2001) doi:10.1046/j.1365-2958.2001.02502.x
